Vps54 mouse PMID:20558160
GO-CAM causal activity model. Organism: Mus musculus.

Activities:
1. activity of Vps54 [mutant phenotype: PMID 20558160]
   occurs in: astrocyte [PMID 20558160]
   part of: neuron apoptotic process [PMID 20558160]

2. activity of Vps54 [mutant phenotype: PMID 20558160]
   occurs in: astrocyte [PMID 20558160]
   part of: L-glutamate import [PMID 20558160]

3. activity of Vps54 [mutant phenotype: PMID 20558160]
   occurs in: astrocyte [PMID 20558160]
   part of: neuron projection morphogenesis [PMID 20558160]

Gene products: Vps54